Candidate Homo sapiens genes, from OCR of the figure and alias matching: LMNB1, ASPH, GOLM1, RACGAP1, DNAJB12, GRAMD1A, LONP2, TOP2A, PEG10, ECT2, ANLN, TMTC3, FNTB, IFIT2, LAMC1, BAIAP2, MMADHC, MORF4, AURKB, IFIT3, BCAM, SCD, AGFG2, MOGS, ISG15, UBE2S, CHCHD2, PRPF39, ERC1, FADS2, NUCB1, P4HA2, ASCC2, GLB1, PSAP, FAM3A, CDK4, AXL, NUP210, NRCAM, CPSF2, SLMAP, NDUFB11, PRAF2, TGFBI, CASKIN2, VMA21, UBAP2, APP, TMEM165, CLU, ATF2, ELF3, DHRS1, HSPA13, SEC16A, CREBBP, TGOLN2, SRP72, EIF3D, EIF3B, ZMYM3, KLF16, PLP2, SRP54, CDK2, HYOU1, POLR2D, RRP36, EEF1A2, CIZ1, JUN, RELA, PITPNB, CCNB1, RBM22, CNTN1, LYZ, AURKA, KIF20A

Caption: Proteins that were altered in abundance either >2 or <2 fold respectively in the cytoplasmic (A) and (B) or nuclear fractions (C) and (D) from DENV-2 infected cells compared to mock infected cells were analyzed using STRING. The nodes shaded in red indicate proteins that were most significantly enriched for a specific GO Biological Process term in each STRING network displayed. For the cytoplasmic proteins that increased >2 and <2 fold in DENV-2 infected cells, the GO terms were “type I interferon-mediated signaling pathway” (P = 2.9×10−3) and “positive regulation of cell cytokinesis” (P = 4.8×10−2) respectively, whilst for the nuclear proteins that increased >2 and <2 fold in DENV-2 infected cells, the GO terms were “activation of signaling proteins involved in the unfolded protein response” (P = 4.4×10−2) and “cell division” (P = 5.2×10−12).
Paper: High-Throughput Quantitative Proteomic Analysis of Dengue Virus Type 2 Infected A549 Cells. Han-Chen Chiu, et al. PLoS One. 2014;9(3):e93305. PMC3966871, Figure 3
Pathway figure: High-Throughput Quantitative Proteomic Analysis of Dengue Virus Type 2 Infected A549 Cells
